D-xylose degradation V (MetaCyc pathway; reactions matched in BKMS-react)

- aldose 1-dehydrogenase (NAD+) (EC 1.1.1.121); D-threo-aldose 1-dehydrogenase (EC 1.1.1.122) [Homo sapiens HSD17B14; Mus musculus Hsd17b14]; D-xylose 1-dehydrogenase (EC 1.1.1.175); D-xylose 1-dehydrogenase (NADP+, D-xylono-1,5-lactone-forming) (EC 1.1.1.179) [Homo sapiens DHDH; Mus musculus Dhdh]; inositol 2-dehydrogenase (EC 1.1.1.18) [Bacillus subtilis subsp. subtilis str. 168 iolG]; aldose 1-dehydrogenase [NAD(P)+] (EC 1.1.1.359); L-arabinose 1-dehydrogenase [NAD(P)+] (EC 1.1.1.376); D-xylose 1-dehydrogenase (NADP+, D-xylono-1,4-lactone-forming) (EC 1.1.1.424); glucose 1-dehydrogenase [NAD(P)+] (EC 1.1.1.47) [Homo sapiens H6PD; Mus musculus H6pd; Escherichia coli K-12 ygfF; Bacillus subtilis subsp. subtilis str. 168 ycdF, gdh]: D-xylose + NAD+ = D-xylonolactone + NADH + H+
   note: natural substrates
   ids: KEGG R01429; MetaCyc D-XYLOSE-1-DEHYDROGENASE-RXN,RXN-14641_WOP; SABIO-RK 1614; BRENDA BR29235,BS451059
- xylono-1,5-lactonase (EC 3.1.1.110): D-xylono-1,5-lactone + H2O = D-xylonate
   note: natural substrates
   ids: KEGG R02427; MetaCyc RXN-12246; BRENDA BR52929
- xylonate dehydratase (EC 4.2.1.82) [Escherichia coli K-12 yagF, yjhG]: D-xylonate = 2-dehydro-3-deoxy-D-arabinonate + H2O
   note: natural substrates
   ids: KEGG R02429; MetaCyc XYLONATE-DEHYDRATASE-RXN; SABIO-RK 2364; BRENDA BR48370
- 2-dehydro-3-deoxy-D-arabinonate dehydratase (EC 4.2.1.141): 2-dehydro-3-deoxy-D-arabinonate = 2,5-dioxopentanoate + H2O
   note: natural substrates
   ids: KEGG R09186; MetaCyc RXN-8777; BRENDA BR50477
- succinate-semialdehyde dehydrogenase [NAD(P)+] (EC 1.2.1.16) [Saccharomyces cerevisiae S288C UGA2; Escherichia coli K-12 sad]; succinate-semialdehyde dehydrogenase (NAD+) (EC 1.2.1.24) [Homo sapiens ALDH2, ALDH5A1; Mus musculus Aldh2, Aldh5a1; Escherichia coli K-12 puuC; Arabidopsis thaliana ALDH5F1]; 2,5-dioxovalerate dehydrogenase (EC 1.2.1.26) [Bacillus subtilis subsp. subtilis str. 168 gucD]; aldehyde dehydrogenase (NAD+) (EC 1.2.1.3) [Homo sapiens ALDH1A1, ALDH1B1, ALDH3A2, ALDH3B2, ALDH7A1, ALDH9A1, ALDH2; Mus musculus Aldh1a1, Aldh1a7, Aldh1b1, Aldh3a2, Aldh3b2, Aldh3b3, Aldh7a1, Aldh9a1, Aldh2; Saccharomyces cerevisiae S288C ALD2, ALD3, HFD1; Arabidopsis thaliana ALDH22A1, ALDH2B4, ALDH2B7, ALDH2C4, ALDH3F1, ALDH3H1, ALDH3I1, ALDH7B4; Bacillus subtilis subsp. subtilis str. 168 ywdH, aldX, dhaS, aldY]: 2,5-dioxopentanoate + NADP+ + H2O = 2-oxoglutarate + NADPH + H+
   note: natural substrates
   ids: KEGG R00264; MetaCyc 25-DIOXOVALERATE-DEHYDROGENASE-RXN,RXN-8775; SABIO-RK 769; BRENDA BR29396
Gene names in square brackets are Swiss-Prot proteins with that EC number.